Pathway: LPS lipid A biosynthesis
Organism: Shigella dysenteriae serotype 1 (strain Sd197)

Class: Bacterial outer membrane biogenesis

Member: Bifunctional protein GlmU, gene glmU (SDY_4018), UniProt Q329R9, EC 2.7.7.23, 2.3.1.157
  alpha-D-glucosamine 1-phosphate + acetyl-CoA = N-acetyl-alpha-D-glucosamine 1-phosphate + CoA + H(+) [RHEA:13725]
  N-acetyl-alpha-D-glucosamine 1-phosphate + UTP + H(+) = UDP-N-acetyl-alpha-D-glucosamine + diphosphate [RHEA:13509]
  Cofactors: Mg(2+)
  Location: Cytoplasm
  Function: Catalyzes the last two sequential reactions in the de novo biosynthetic pathway for UDP-N-acetylglucosamine (UDP-GlcNAc). The C-terminal domain catalyzes the transfer of acetyl group from acetyl coenzyme A to glucosamine-1-phosphate (GlcN-1-P) to produce N-acetylglucosamine-1-phosphate (GlcNAc-1-P), which is converted into UDP-GlcNAc by the transfer of uridine 5-monophosphate (from uridine 5-triphosphate), a reaction catalyzed by the N-terminal domain.
  Evidence for the pathway: by sequence model
